# transcription initiation factor TFIIH subunit 3
KEGG ortholog K03143
Symbol: TFIIH3, GTF2H3, TFB4

## Pathways
- Basal transcription factors (map03022)
- Nucleotide excision repair (map03420)
- Viral carcinogenesis (map05203)

## Functional classification
- KEGG Orthology (KO) > Brite Hierarchies > Protein families: genetic information processing > Transcription machinery
- KEGG Orthology (KO) > Brite Hierarchies > Protein families: genetic information processing > DNA repair and recombination proteins
- Transcription machinery > Eukaryotic type > RNA polymerase II system > Basal transcription factors > TFIIH
- DNA repair and recombination proteins > Eukaryotic type > SSBR (single strand breaks repair) > NER (nucleotide excision repair) > TFIIH complex

## Genes in model organisms
- Homo sapiens (human): GTF2H3
- Mus musculus (house mouse): Gtf2h3
- Drosophila melanogaster (fruit fly): Tfb4
- Caenorhabditis elegans (nematode): gtf-2H3
- Saccharomyces cerevisiae (budding yeast): TFB4
- Arabidopsis thaliana (thale cress): AT1G18340
- Rattus norvegicus (rat): Gtf2h3
- Danio rerio (zebrafish): gtf2h3
- Schizosaccharomyces pombe (fission yeast): tfb4
- Oryza sativa japonica (Japanese rice): 4328152

## Cross-references
- GO: 0016251

## References
- Svejstrup JQ et al. RNA polymerase transcription factor IIH holoenzyme from yeast. J Biol Chem 269:28044-8 (1994) PMID:7961739
- Sung P et al. Reconstitution of TFIIH and requirement of its DNA helicase subunits, Rad3 and Rad25, in the incision step of nucleotide excision repair. J Biol Chem 271:10821-6 (1996) PMID:8631896
